Reaction: S-adenosyl-L-homocysteine (MNXM1102167) + dTDP-4-methylamino-2,4-dideoxy-beta-L-xylose (MNXM167668) + H(+) (MNXM1) = S-adenosyl-L-methionine (MNXM1363767) + dTDP-4-amino-2,4-dideoxy-beta-L-xylose (MNXM164744)
Mass and charge balanced.

The same reaction in each source database:
- KEGG: S-Adenosyl-L-methionine + dTDP-4-amino-2,4-dideoxy-beta-L-xylose <=> S-Adenosyl-L-homocysteine + dTDP-4-methylamino-2,4-dideoxy-beta-L-xylose

Names: S-adenosyl-L-methionine:dTDP-4-amino-2,4-dideoxy-beta-L-xylose N-methyltransferase
EC numbers: 2.1.1.-
Source identifiers: KEGG R11476
MetaNetX MNXR114771
